hypothetical protein (PA3773)

Organism: Pseudomonas aeruginosa PAO1
Location: Cytoplasmic Membrane
General function: transmembrane transport

Gene Ontology:
Component: integral component of membrane
Process: transmembrane transport